Organism: Escherichia coli O7:K1 (strain IAI39 / ExPEC)

Sub-pathway: phosphatidate from CDP-diacylglycerol
Step 1 of 1: CDP-diacylglycerol pyrophosphatase, gene cdh (ECIAI39_3078), UniProt B7NU89, EC 3.6.1.26
  a CDP-1,2-diacyl-sn-glycerol + H2O = a 1,2-diacyl-sn-glycero-3-phosphate + CMP + 2 H(+) [RHEA:15221]
  Location: Cell inner membrane; Single-pass membrane protein
  Evidence for the pathway: by sequence model

Pathway: CDP-diacylglycerol degradation (phospholipid metabolism) in Escherichia coli O7:K1 (strain IAI39 / ExPEC).
